# Rv1556 regulon

Organism: Mycobacterium tuberculosis H37Rv
Source: CoryneRegNet 7

Activated targets (1):
- Rv1556, HTH-type transcriptional regulator: site GGTACAGGTCCGTACCG and GGTACAGGTCCGTACCG, experimental (Minch et al. 2015), PMID 25581030

Regulator gene: HTH-type transcriptional regulator
